multiple organisms: enzymatic reactions outside pathways, EC 4.3

Source: MetaCyc

Reactions:
- β-alanyl-CoA <=> ammonium + acryloyl-CoA (EC 4.3.1.6; BETA-ALANYL-COA-AMMONIA-LYASE-RXN)
   enzyme: β-alanyl-CoA:ammonia lyase [Clostridium propionicum], encoded by acl2 (Q6KC22); inhibited by ammonium chloride
- (3S)-3-hydroxy-L-aspartate <=> oxaloacetate + ammonium (EC 4.3.1.16; 4.3.1.16-RXN)
   enzyme: L-threo-3-hydroxy aspartate dehydratase [Pseudomonas sp. T62], encoded by thadh (A4F2N8); cofactors: Ca2+, pyridoxal 5'-phosphate
- ditrans,octacis-undecaprenyldiphospho-N-acetyl-(N-acetylglucosaminyl)muramate => ditrans,octacis-undecaprenyldiphospho-(N-acetylglucosaminyl)muramic δ-lactam + acetate (EC 4.3.3.M2; RXN-21073)
   enzyme: Peptidoglycan-N-acetylmuramic acid deacetylase PdaA [Bacillus subtilis], encoded by pdaA (BSU07980)
- L-tryptophan => 3-(indol-3-yl)acrylate + ammonium (EC 4.3.1.31; RXN-17904)
   enzyme: L-tryptophan ammonia lyase, gene not recorded (protein L-tryptophan ammonia lyase 35 kDa subunit + L-tryptophan ammonia lyase 45 kDa subunit + L-tryptophan ammonia lyase 55 kDa subunit + L-tryptophan ammonia lyase 98 kDa subunit)
- D-serine => pyruvate + ammonium (EC 4.3.1.18; DSERDEAM-RXN)
   enzyme: D-serine ammonia-lyase [Gallus gallus], encoded by chDSD (A9CP13); cofactors: pyridoxal 5'-phosphate, Zn2+; inhibited by carboxymethoxylamine, hydroxylamine, EDTA
   enzyme: D-serine ammonia-lyase [Escherichia coli], encoded by dsdA (b2366); cofactors: pyridoxal 5'-phosphate; inhibited by D-threonine (competitive), DL-allothreonine, 2,3-diaminopropanoate (competitive), L-serine (competitive), O-methylserine (competitive); located in cytosol
   enzyme: D-serine ammonia-lyase [Oryza sativa], encoded by SerR
   enzyme: Serine racemase [Arabidopsis thaliana], encoded by sr (At4g11640)
   enzyme: D-serine ammonia-lyase [Hordeum vulgare], encoded by sr (A5HUN0)
- 2-amino-2-deoxy-D-gluconate => 2-dehydro-3-deoxy-D-gluconate + ammonium (EC 4.3.1.9; 4.3.1.21-RXN)
   enzyme: glucosaminate ammonia-lyase [Pseudomonas simiae], encoded by PS417_12125 (A0A1N7U313)
- O-succinyl-L-homoserine + H2O => 2-oxobutanoate + succinate + ammonium + H+ (EC 4.3.1.-; METBALT-RXN)
   enzyme: O-succinylhomoserine lyase [Escherichia coli], encoded by metB (b3939); located in cytosol
- L-serine => pyruvate + ammonium (EC 4.3.1.17; 4.3.1.17-RXN)
   enzyme: serine deaminase [Escherichia coli], encoded by tdcB (b3117); cofactors: pyridoxal 5'-phosphate; activated by AMP (allosteric); located in cytosol
   enzyme: L-serine ammonia-lyase, gene not recorded; cofactors: pyridoxal 5'-phosphate; activated by Fe2+ (allosteric)
   enzyme: L-serine deaminase [Escherichia coli], encoded by sdaB (b2797); cofactors: a [4Fe-4S] iron-sulfur cluster
   enzyme: serine deaminase [Escherichia coli], encoded by tdcG (b4471); cofactors: a [4Fe-4S] iron-sulfur cluster
   enzyme: L-serine ammonia-lyase [Homo sapiens], encoded by SDSL (Q96GA7); cofactors: pyridoxal 5'-phosphate
   enzyme: L-serine dehydratase [Homo sapiens], encoded by SDS (P20132)
   enzyme: L-serine deaminase [Escherichia coli], encoded by sdaA (b1814); cofactors: a [4Fe-4S] iron-sulfur cluster; inhibited by Cu2+, Zn2+, o-phenanthroline, D-serine, ethanolamine, L-cysteine; located in cytosol
   enzyme: L-serine dehydratase [Corynebacterium sp.], encoded by sdaA (Q8NQ09)
- (3R)-3-hydroxy-D-aspartate <=> oxaloacetate + ammonium (EC 4.3.1.27; RXN-11767)
   enzyme: D-threo-3-hydroxyaspartate ammonia-lyase [Delftia sp. HT23], encoded by dthadh (B2DFG5); cofactors: pyridoxal 5'-phosphate, Mn2+
- L-dopa + NADH + H+ <=> hydrocaffeate + NAD+ + ammonium (EC 4.3.1.22; 4.3.1.22-RXN)
   enzyme: 3,4-dihydroxyphenylalanine reductive deaminase, gene not recorded (protein 3,4-dihydroxyphenylalanine reductive deaminase α subunit + 3,4-dihydroxyphenylalanine reductive deaminase β subunit + 3,4-dihydroxyphenylalanine reductive deaminase γ subunit + 3,4-dihydroxyphenylalanine reductive deaminase δ subunit)
- 2,3-diaminopropanoate + H2O => 2 ammonium + pyruvate (EC 4.3.1.15; 4.3.1.15-RXN)
   enzyme: 2,3-diaminopropionate ammonia-lyase [Escherichia coli], encoded by ygeX (b2871); cofactors: pyridoxal 5'-phosphate; located in cytosol
